Organism: Homo sapiens

Regulation collected from pathway and interaction resources:
Binding partners, no direction known: NLRP2 [DeathDomain, HPRD, IntAct; PMID 17178784]

Intercellular roles and location: intracellular

Target: PYDC2
Identifier: Q56P42
Protein name: Pyrin domain-containing protein 2